# Uncharacterized transporter yeeO (yeeO, b1985, UniProt P76352)

Organism: Escherichia coli K-12 MG1655
Location: Cell inner membrane; Multi-pass membrane protein (Potential)
General function: Involved in drug transmembrane transporter activity
Specific function: Specific function unknown

## Gene Ontology
Component: cell part; membrane
Function: active transmembrane transporter activity; antiporter activity; drug transmembrane transporter activity; secondary active transmembrane transporter activity; transmembrane transporter activity; transporter activity
Process: drug transmembrane transport; drug transport; establishment of localization; transmembrane transport; transport

## References
PMID 9278503, PMID 16738553, PMID 9097040